PBX3 (PBX homeobox 3)
Homo sapiens, CollecTRI

Content: signed transcription factor to target gene interactions collected from curated and text-mined resources

Repressed targets (1):
- FGF8 (fibroblast growth factor 8): SIGNOR; PMID 10026229

Targets with no sign in the literature, counted as activated by default (1):
- TLX3 (T cell leukemia homeobox 3): ExTRI; PMID 15466398
